Transcription factor: Etv2 (ets variant 2)
Species: Mus musculus
Database: TRRUST v2
Content: regulatory links found by sentence-based text mining and checked by hand

Activated targets (2):
- Sox9 (SRY (sex determining region Y)-box 9): PMID 22613723
- Lmo2 (LIM domain only 2): PMID 22628281

Targets, direction not stated (4):
- Spi1 (Spi-1 proto-oncogene): PMID 24583263
- Tek (TEK receptor tyrosine kinase): PMID 19129488
- Plau (plasminogen activator, urokinase): PMID 9710599
- Fli1 (Fli1 proto-oncogene, ETS transcription factor): PMID 24727028
